ATP maintenance in an organism that the file does not name
Subsystem of OptFlux repository model iAK692, a genome-scale metabolic model of an organism that the file does not name. It holds 1 reaction.

reaction | equation | compartment | EC | gene rule | PMID
SP0684 | ATP + H2O -> ADP + phosphate | cytosol | 3.6.1.3 | unknown gene | -